A mathematical model (Saccharomyces cerevisiae)

Compartments: cell (size 1) GO:0005829; extracellular (size 1) GO:0005576

Species
- ADP [cell]: initial 1.29; CHEBI:16761; KEGG C00008
- ATP [cell]: initial 4.29; CHEBI:15422; KEGG C00002
- acetaldehyde [cell]: symbol AcAld; initial 0.178141; CHEBI:15343; KEGG C00084
- 1,3-bisphosphoglycerate [cell]: symbol BPG; initial 0.000736873; CHEBI:16001; KEGG C00236
- dihydroxyacetone phosphate [cell]: symbol DHAP; initial 0.290344; CHEBI:16108; KEGG C00111
- fructose 1,6-bisphosphate [cell]: symbol F16bP; initial 1.1458; CHEBI:28013; KEGG C05378
- fructose 6-phosphate [cell]: symbol F6P; initial 0.0588603; CHEBI:16084; KEGG C05345
- glucose 1-phosphate [cell]: symbol G1P; initial 0.134812; CHEBI:16077
- glycerol 3-phosphate [cell]: symbol G3P; initial 0.0685007; CHEBI:15978; KEGG C00093
- glucose 6-phosphate [cell]: symbol G6P; initial 0.193121; CHEBI:17665; KEGG C00668
- glyceraldehyde 3-phosphate [cell]: symbol GAP; initial 0.0789728; CHEBI:29052; KEGG C00118
- glucose [cell]: symbol GLC; initial 1.57; CHEBI:4167; KEGG C00031
- NAD [cell]: initial 1.50329; CHEBI:15846; KEGG C00003
- 2-phosphoglycerate [cell]: symbol P2G; initial 0.0169345; CHEBI:17835; KEGG C00631
- 3-phosphoglycerate [cell]: symbol P3G; initial 0.117456; CHEBI:17794; KEGG C00197
- phosphoenolpyruvate [cell]: symbol PEP; initial 0.152501; CHEBI:18021; KEGG C00074
- pyruvate [cell]: symbol PYR; initial 0.527118; CHEBI:15361; KEGG C00022
- trehalose 6-phosphate [cell]: symbol T6P; initial 0.02; CHEBI:18283
- UDP [cell]: initial 0.2815; CHEBI:17659
- UTP [cell]: initial 0.6491; CHEBI:46398
- AMP [cell]: initial 0.44; fixed; CHEBI:16027; KEGG C00020
- NADH [cell]: initial 0.0867097; fixed; CHEBI:16908; KEGG C00004
- UDP glucose [cell]: symbol UDG; initial 0.467246; fixed; CHEBI:18066
- acetate [cell]: symbol ACE; initial 55.7501; fixed; CHEBI:30089
- ethanol [cell]: symbol EtOH; initial 55.4726; fixed; CHEBI:16236; KEGG C00469
- fructose 2,6-bisphosphate [cell]: symbol F26bP; initial 0.003; fixed; CHEBI:28602; KEGG C00665
- glucose [extracellular]: symbol GLCx; initial 74; fixed; CHEBI:4167; KEGG C00031
- glycerol [cell]: symbol GLY; initial 0.15; fixed; CHEBI:17754; KEGG C00116
- succinate [cell]: symbol SUC; initial 0; fixed; CHEBI:30031; KEGG C00042
- trehalose [cell]: symbol TRH; initial 0.00384697; fixed; CHEBI:16551; KEGG C01083
- ADH1 [cell]: initial 0.0409771; fixed
- ADH5 [cell]: initial 0.0010625; fixed
- CDC19 [cell]: initial 0.512098; fixed
- ENO1 [cell]: initial 0.171593; fixed
- ENO2 [cell]: initial 0.493612; fixed
- FBA1 [cell]: initial 0.334599; fixed
- GLK1 [cell]: initial 0.0112717; fixed
- GPD1 [cell]: initial 0.00170878; fixed
- GPD2 [cell]: initial 0.000198351; fixed
- GPM1 [cell]: initial 0.1825; fixed
- HOR2 [cell]: initial 0.00136837; fixed
- HXK1 [cell]: initial 0.00419519; fixed
- HXK2 [cell]: initial 0.0153328; fixed
- PDC1 [cell]: initial 0.266953; fixed
- PDC5 [cell]: initial 0.00308869; fixed
- PDC6 [cell]: initial 0.00163522; fixed
- PFK1 [cell]: initial 0.0116963; fixed
- PFK2 [cell]: initial 0.00975916; fixed
- PGI1 [cell]: initial 0.0345727; fixed
- PGK1 [cell]: initial 0.0644142; fixed
- PGM1 [cell]: initial 0.000815574; fixed; SGD S000001610; UniProt P33401 PGM1
- PGM2 [cell]: initial 0.000314672; fixed; SGD S000004711; UniProt P37012 PGM2
- PYK2 [cell]: initial 0.00151748; fixed
- RHR2 [cell]: initial 0.0127951; fixed
- TDH1 [cell]: initial 0.0877162; fixed
- TDH2 [cell]: initial 0; fixed
- TDH3 [cell]: initial 1.0511; fixed
- TPI1 [cell]: initial 0.0735895; fixed
- TPS1 [cell]: initial 0.00084812; fixed; SGD S000000330; UniProt Q00764 TPS1
- TPS2 [cell]: initial 0.000664963; fixed; SGD S000002481; UniProt P31688 TPS2
- UGP1 [cell]: initial 0.00155053; fixed; SGD S000001518; UniProt P32861 UGP1

Reactions
1. alcohol dehydrogenase [ADH1] (biochemical reaction): acetaldehyde [cell] + NADH [cell] <=> ethanol [cell] + NAD [cell]
   modifiers: ADH1 [cell] (raises the rate), acetaldehyde [cell], NADH [cell], ethanol [cell], NAD [cell]
   rate = cell * rmm_bb(AcAld, NADH, EtOH, NAD, ADH1 * kcat, Kacald, Kiacald, Knadh, Kinadh, Ketoh, Kietoh, Knad, Kinad, Keq_ADH)
   with kcat = 176 per second, Ketoh = 17 mM, Kinad = 0.92 mM, Knad = 0.17 mM, Knadh = 0.11 mM, Kinadh = 0.031 mM, Kacald = 0.4622 mM, Kiacald = 1.1 mM, Kietoh = 90 mM
   KEGG R00754, EC 1.1.1.1, GO:0004022
2. alcohol dehydrogenase [ADH5] (biochemical reaction): acetaldehyde [cell] + NADH [cell] <=> ethanol [cell] + NAD [cell]
   modifiers: ADH5 [cell], acetaldehyde [cell], NADH [cell], ethanol [cell], NAD [cell]
   rate = cell * rmm_bb(AcAld, NADH, EtOH, NAD, ADH5 * kcat, Kacald, Kiacald, Knadh, Kinadh, Ketoh, Kietoh, Knad, Kinad, Keq_ADH)
   with kcat = 0 per second, Ketoh = 17 mM, Kinad = 0.92 mM, Knad = 0.17 mM, Knadh = 0.11 mM, Kinadh = 0.031 mM, Kacald = 1.11 mM, Kiacald = 1.1 mM, Kietoh = 90 mM
   KEGG R00754, EC 1.1.1.1, GO:0004022
3. adenylate kinase (biochemical reaction): 2 ADP [cell] <=> ATP [cell] + AMP [cell]
   modifiers: ADP [cell], AMP [cell], ATP [cell]
   rate = cell * rma(ADP * ADP, AMP * ATP, k, Keq)
   with k = 0.75 per mM per second, Keq = 0.45
   EC 2.7.4.3, GO:0004017, KEGG R00127
4. ATPase (biochemical reaction): ATP [cell] => ADP [cell]
   modifier: ATP [cell]
   rate = cell * imm1_np(ATP, Vmax, Katp)
   with Vmax = 1.13333 mM per second, Katp = 3 mM
   GO:0016887
5. enolase [ENO1] (biochemical reaction): 2-phosphoglycerate [cell] <=> phosphoenolpyruvate [cell]
   modifiers: ENO1 [cell] (raises the rate), 2-phosphoglycerate [cell], phosphoenolpyruvate [cell]
   rate = cell * rmm1(P2G, PEP, ENO1 * kcat, Kp2g, Kpep, Keq_ENO)
   with kcat = 7.6 per second, Kp2g = 0.043 mM, Kpep = 0.5 mM
   KEGG R00658, EC 4.2.1.11, GO:0004634
6. enolase [ENO2] (biochemical reaction): 2-phosphoglycerate [cell] <=> phosphoenolpyruvate [cell]
   modifiers: ENO2 [cell] (raises the rate), 2-phosphoglycerate [cell], phosphoenolpyruvate [cell]
   rate = cell * rmm1(P2G, PEP, ENO2 * kcat, Kp2g, Kpep, Keq_ENO)
   with kcat = 19.87 per second, Kp2g = 0.104 mM, Kpep = 0.5 mM
   KEGG R00658, EC 4.2.1.11, GO:0004634
7. fructosebisphosphate aldolase (biochemical reaction): fructose 1,6-bisphosphate [cell] <=> dihydroxyacetone phosphate [cell] + glyceraldehyde 3-phosphate [cell]
   modifiers: FBA1 [cell] (raises the rate), fructose 1,6-bisphosphate [cell], dihydroxyacetone phosphate [cell], glyceraldehyde 3-phosphate [cell]
   rate = cell * rmm_ub(F16bP, DHAP, GAP, FBA1 * kcat, Kf16bp, Kdhap, Kgap, Kigap, Keq)
   with kcat = 4.139 per second, Kf16bp = 0.4507 mM, Keq = 0.069 mM, Kdhap = 2 mM, Kgap = 2.4 mM, Kigap = 10 mM
   KEGG R01068, EC 4.1.2.13, GO:0004332
8. glycerol 3-phosphate dehydrogenase (biochemical reaction): dihydroxyacetone phosphate [cell] + NADH [cell] <=> glycerol 3-phosphate [cell] + NAD [cell]
   modifiers: ADP [cell] (lowers the rate), ATP [cell] (lowers the rate), fructose 1,6-bisphosphate [cell] (lowers the rate), GPD1 [cell], GPD2 [cell], dihydroxyacetone phosphate [cell], NADH [cell], glycerol 3-phosphate [cell], NAD [cell]
   rate = cell * rmm2_3i(DHAP, NADH, G3P, NAD, F16bP, ATP, ADP, Vmax, Kdhap, Knadh, Kg3p, Knad, Kfbp, Katp, Kadp, Keq)
   with Vmax = 0.783333 mM per second, Knadh = 0.023 mM, Kdhap = 0.54 mM, Keq = 10000, Kfbp = 4.8 mM, Katp = 0.73 mM, Kadp = 2 mM, Knad = 0.93 mM, Kg3p = 1.2 mM
   EC 1.1.1.94, KEGG R00842
9. phosphoglyceromutase (biochemical reaction): 3-phosphoglycerate [cell] <=> 2-phosphoglycerate [cell]
   modifiers: GPM1 [cell] (raises the rate), 3-phosphoglycerate [cell], 2-phosphoglycerate [cell]
   rate = cell * rmm1(P3G, P2G, GPM1 * kcat, Kp3g, Kp2g, Keq)
   with kcat = 400 per second, Kp3g = 1.2 mM, Keq = 0.19, Kp2g = 1.41 mM
   EC 5.4.2.1, GO:0004619, KEGG R01518
10. glycerol 3-phosphatase (biochemical reaction): glycerol 3-phosphate [cell] => glycerol [cell]
   modifiers: HOR2 [cell], RHR2 [cell], glycerol 3-phosphate [cell]
   rate = cell * imm1_np(G3P, Vmax, Kg3p)
   with Vmax = 0.883333 mM per second, Kg3p = 3.5 mM
   EC 3.1.3.21, KEGG R00841
11. hexokinase [GLK1] (biochemical reaction): glucose [cell] + ATP [cell] <=> glucose 6-phosphate [cell] + ADP [cell]
   modifiers: GLK1 [cell] (raises the rate), glucose [cell], ATP [cell], glucose 6-phosphate [cell], ADP [cell]
   rate = cell * rmm2(GLC, ATP, G6P, ADP, GLK1 * kcat, Kglc, Katp, Kg6p, Kadp, Keq_HXK)
   with kcat = 0.0721 per second, Kglc = 0.0106 mM, Katp = 0.865 mM, Kg6p = 30 mM, Kadp = 0.23 mM
   KEGG R02848, EC 2.7.1.1, GO:0004396
12. hexokinase [HXK1] (biochemical reaction): glucose [cell] + ATP [cell] <=> glucose 6-phosphate [cell] + ADP [cell]
   modifiers: HXK1 [cell] (raises the rate), trehalose 6-phosphate [cell] (lowers the rate), glucose [cell], ATP [cell], glucose 6-phosphate [cell], ADP [cell]
   rate = cell * hxk_t6p(GLC, ATP, G6P, ADP, T6P, HXK1 * kcat, Kglc, Katp, Kg6p, Kadp, Kit6p, Keq_HXK)
   with kcat = 10.2 per second, Kglc = 0.15 mM, Katp = 0.293 mM, Kg6p = 30 mM, Kadp = 0.23 mM, Kit6p = 0.2 mM
   KEGG R02848, EC 2.7.1.1, GO:0004396
13. hexokinase [HXK2] (biochemical reaction): glucose [cell] + ATP [cell] <=> glucose 6-phosphate [cell] + ADP [cell]
   modifiers: HXK2 [cell] (raises the rate), trehalose 6-phosphate [cell] (lowers the rate), glucose [cell], ATP [cell], glucose 6-phosphate [cell], ADP [cell]
   rate = cell * hxk_t6p(GLC, ATP, G6P, ADP, T6P, HXK2 * kcat, Kglc, Katp, Kg6p, Kadp, Kit6p, Keq_HXK)
   with kcat = 63.1 per second, Kglc = 0.2 mM, Katp = 0.195 mM, Kg6p = 30 mM, Kadp = 0.23 mM, Kit6p = 0.04 mM
   KEGG R02848, EC 2.7.1.1, GO:0004396
14. pyruvate decarboxylase [PDC1] (biochemical reaction): pyruvate [cell] => acetaldehyde [cell]
   modifiers: PDC1 [cell] (raises the rate), pyruvate [cell]
   rate = cell * imm1_np(PYR, PDC1 * kcat, Kpyr)
   with kcat = 12.14 per second, Kpyr = 8.5 mM
   KEGG R00636, EC 4.1.1.1, GO:0004737
15. pyruvate decarboxylase [PDC5] (biochemical reaction): pyruvate [cell] => acetaldehyde [cell]
   modifiers: PDC5 [cell] (raises the rate), pyruvate [cell]
   rate = cell * imm1_np(PYR, PDC5 * kcat, Kpyr)
   with kcat = 10.32 per second, Kpyr = 7.08 mM
   KEGG R00636, EC 4.1.1.1, GO:0004737
16. pyruvate decarboxylase [PDC6] (biochemical reaction): pyruvate [cell] => acetaldehyde [cell]
   modifiers: PDC6 [cell] (raises the rate), pyruvate [cell]
   rate = cell * imm1_np(PYR, PDC6 * kcat, Kpyr)
   with kcat = 9.21 per second, Kpyr = 2.92 mM
   KEGG R00636, EC 4.1.1.1, GO:0004737
17. phosphofructokinase (biochemical reaction): ATP [cell] + fructose 6-phosphate [cell] => ADP [cell] + fructose 1,6-bisphosphate [cell]
   modifiers: AMP [cell] (raises the rate), fructose 2,6-bisphosphate [cell] (raises the rate), PFK1 [cell], PFK2 [cell], fructose 6-phosphate [cell], ATP [cell], fructose 1,6-bisphosphate [cell], ADP [cell]
   rate = cell * pfk_keq(F6P, ATP, F16bP, ADP, AMP, F26bP, min(PFK1, PFK2) * kcat, gR, Kf6p, Katp, L0, Ciatp, Kiatp, Camp, Kamp, Cf26, Kf26, Cf16, Kf16, Catp, Kadp, Keq)
   with kcat = 209.6 per second, gR = 5.12, Kf6p = 0.1 mM, Katp = 0.71 mM, L0 = 0.66, Ciatp = 100, Kiatp = 0.65 mM, Camp = 0.0845, Kamp = 0.0995 mM, Cf26 = 0.0174, Kf26 = 0.000682 mM, Cf16 = 0.397, Kf16 = 0.111 mM, Catp = 3, Kadp = 1 mM, Keq = 800
   EC 2.7.1.11, GO:0003872, KEGG R00756
18. phosphoglucose isomerase (biochemical reaction): glucose 6-phosphate [cell] <=> fructose 6-phosphate [cell]
   modifiers: PGI1 [cell] (raises the rate), glucose 6-phosphate [cell], fructose 6-phosphate [cell]
   rate = cell * rmm1(G6P, F6P, PGI1 * kcat, Kg6p, Kf6p, Keq)
   with kcat = 487.36 per second, Kg6p = 1.0257 mM, Keq = 0.29, Kf6p = 0.307 mM
   KEGG R00771, EC 5.3.1.9, GO:0004347
19. 3-phosphoglycerate kinase (biochemical reaction): ADP [cell] + 1,3-bisphosphoglycerate [cell] <=> ATP [cell] + 3-phosphoglycerate [cell]
   modifiers: PGK1 [cell] (raises the rate), 1,3-bisphosphoglycerate [cell], ADP [cell], 3-phosphoglycerate [cell], ATP [cell]
   rate = cell * pgk_fun(BPG, ADP, P3G, ATP, PGK1 * kcat, Kbpg, Kadp, Kp3g, Katp, Keq, nHadp)
   with kcat = 58.6 per second, Keq = 3200, Kp3g = 4.58 mM, Katp = 1.99 mM, Kbpg = 0.003 mM, Kadp = 0.2 mM, nHadp = 2
   KEGG R01512, EC 2.7.2.3, GO:0004618
20. phosphoglucomutase (biochemical reaction): glucose 6-phosphate [cell] <=> glucose 1-phosphate [cell]
   modifiers: PGM1 [cell], PGM2 [cell], glucose 6-phosphate [cell], glucose 1-phosphate [cell]
   rate = cell * rmm1(G6P, G1P, Vmax, Kg6p, Kg1p, Keq)
   with Vmax = 0.12762 mM per second, Kg6p = 0.05 mM, Kg1p = 0.023 mM, Keq = 0.1667
   EC 5.4.2.2
21. pyruvate kinase [CDC19] (biochemical reaction): ADP [cell] + phosphoenolpyruvate [cell] <=> ATP [cell] + pyruvate [cell]
   modifiers: CDC19 [cell] (raises the rate), fructose 1,6-bisphosphate [cell] (raises the rate), phosphoenolpyruvate [cell], ADP [cell], pyruvate [cell], ATP [cell]
   rate = cell * pyk_fun(PEP, ADP, PYR, ATP, F16bP, CDC19 * kcat, Kpep, Kadp, Kpyr, Katp, Keq_PYK, Kiatp, Kf16p, L0)
   with kcat = 20.146 per second, Kpep = 0.281 mM, Kadp = 0.243 mM, Kpyr = 21 mM, Katp = 1.5 mM, Kiatp = 9.3 mM, Kf16p = 0.2 mM, L0 = 100
   KEGG R00200, EC 2.7.1.40, GO:0004743
22. pyruvate kinase [PYK2] (biochemical reaction): ADP [cell] + phosphoenolpyruvate [cell] <=> ATP [cell] + pyruvate [cell]
   modifiers: PYK2 [cell], fructose 1,6-bisphosphate [cell], phosphoenolpyruvate [cell], ADP [cell], pyruvate [cell], ATP [cell]
   rate = cell * pyk_fun(PEP, ADP, PYR, ATP, F16bP, PYK2 * kcat, Kpep, Kadp, Kpyr, Katp, Keq_PYK, Kiatp, Kf16p, L0)
   with kcat = 0 per second, Kpep = 0.19 mM, Kadp = 0.3 mM, Kpyr = 21 mM, Katp = 1.5 mM, Kiatp = 9.3 mM, Kf16p = 0.2 mM, L0 = 100
   KEGG R00200, EC 2.7.1.40, GO:0004743
23. glyceraldehyde phosphate dehydrogenase [TDH1] (biochemical reaction): glyceraldehyde 3-phosphate [cell] + NAD [cell] <=> 1,3-bisphosphoglycerate [cell] + NADH [cell]
   modifiers: TDH1 [cell] (raises the rate), glyceraldehyde 3-phosphate [cell], NAD [cell], 1,3-bisphosphoglycerate [cell], NADH [cell]
   rate = cell * rmm2(GAP, NAD, BPG, NADH, TDH1 * kcat, Kgap, Knad, Kbpg, Knadh, Keq_TDH)
   with kcat = 19.12 per second, Kgap = 0.495 mM, Knad = 0.09 mM, Kbpg = 0.0098 mM, Knadh = 0.06 mM
   KEGG R01061, EC 1.2.1.12, GO:0004365
24. glyceraldehyde phosphate dehydrogenase [TDH2] (biochemical reaction): glyceraldehyde 3-phosphate [cell] + NAD [cell] <=> 1,3-bisphosphoglycerate [cell] + NADH [cell]
   modifiers: TDH2 [cell] (raises the rate), glyceraldehyde 3-phosphate [cell], NAD [cell], 1,3-bisphosphoglycerate [cell], NADH [cell]
   rate = cell * rmm2(GAP, NAD, BPG, NADH, TDH2 * kcat, Kgap, Knad, Kbpg, Knadh, Keq_TDH)
   with kcat = 8.633 per second, Kgap = 0.77 mM, Knad = 0.09 mM, Kbpg = 0.0098 mM, Knadh = 0.06 mM
   KEGG R01061, EC 1.2.1.12, GO:0004365
25. glyceraldehyde phosphate dehydrogenase [TDH3] (biochemical reaction): glyceraldehyde 3-phosphate [cell] + NAD [cell] <=> 1,3-bisphosphoglycerate [cell] + NADH [cell]
   modifiers: TDH3 [cell] (raises the rate), glyceraldehyde 3-phosphate [cell], NAD [cell], 1,3-bisphosphoglycerate [cell], NADH [cell]
   rate = cell * rmm2(GAP, NAD, BPG, NADH, TDH3 * kcat, Kgap, Knad, Kbpg, Knadh, Keq_TDH)
   with kcat = 18.162 per second, Kgap = 0.423 mM, Knad = 0.09 mM, Kbpg = 0.909 mM, Knadh = 0.06 mM
   KEGG R01061, EC 1.2.1.12, GO:0004365
26. triosephosphate isomerase (biochemical reaction): dihydroxyacetone phosphate [cell] <=> glyceraldehyde 3-phosphate [cell]
   modifiers: TPI1 [cell] (raises the rate), dihydroxyacetone phosphate [cell], glyceraldehyde 3-phosphate [cell]
   rate = cell * tpi_fun(DHAP, GAP, TPI1 * kcat, Kdhap, Kgap, Kigap, Keq)
   with kcat = 564.38 per second, Kdhap = 6.454 mM, Kgap = 5.25 mM, Kigap = 35.1 mM, Keq = 0.045
   KEGG R01015, EC 5.3.1.1, GO:0004807
27. T6P phosphatase (biochemical reaction): trehalose 6-phosphate [cell] => trehalose [cell]
   modifiers: TPS1 [cell], TPS2 [cell], trehalose 6-phosphate [cell]
   rate = cell * imm1_np(T6P, Vmax, Kt6p)
   with Vmax = 2.34 mM per second, Kt6p = 0.5 mM
   EC 3.1.3.12
28. T6P synthase (biochemical reaction): glucose 6-phosphate [cell] + UDP glucose [cell] => trehalose 6-phosphate [cell] + UDP [cell]
   modifiers: TPS1 [cell], TPS2 [cell], glucose 6-phosphate [cell], UDP glucose [cell]
   rate = cell * imm2_np(G6P, UDG, Vmax, Kg6p, Kudg)
   with Vmax = 0.49356 mM per second, Kg6p = 3.8 mM, Kudg = 0.886 mM
   EC 2.4.1.15
29. UDP glucose phosphorylase (biochemical reaction): glucose 1-phosphate [cell] + UTP [cell] => UDP glucose [cell]
   modifiers: UGP1 [cell], UTP [cell], glucose 1-phosphate [cell], UDP glucose [cell]
   rate = cell * ugp_fun(UTP, G1P, UDG, Vmax, Kutp, Kiutp, Kg1p, Kiudg)
   with Vmax = 13.2552 mM per second, Kutp = 0.11 mM, Kiutp = 0.11 mM, Kg1p = 0.32 mM, Kiudg = 0.0035 mM
   EC 2.7.7.9
30. acetate branch (biochemical reaction): acetaldehyde [cell] + NAD [cell] => acetate [cell] + NADH [cell]
   modifiers: acetaldehyde [cell], NAD [cell]
   rate = cell * ima(AcAld * NAD, k)
   with k = 0.0055434 per mM per second
   GO:0006105
31. succinate branch (biochemical reaction): pyruvate [cell] + 3 NAD [cell] => 0.75 succinate [cell] + 3 NADH [cell]
   modifiers: pyruvate [cell], NAD [cell]
   rate = cell * ima(PYR * NAD, k)
   with k = 0.00549664 per mM per second
   GO:0006105
32. UDP to UTP pseudoreaction (biochemical reaction): UDP [cell] + ATP [cell] => UTP [cell] + ADP [cell]
   modifiers: UDP [cell], ATP [cell]
   rate = cell * ima(UDP * ATP, k)
   with k = 0.0745258 per mM per second
33. glucose transport (transport): glucose [extracellular] <=> glucose [cell]
   modifiers: glucose [extracellular], glucose [cell]
   rate = cell * fd(GLCx, GLC, Vmax, Kglc, Ki)
   with Vmax = 3.35 mM per second, Kglc = 0.9 mM, Ki = 0.91
   GO:0015758

Rules and equations
- AMP = max(sum_AXP - ATP - ADP, 0)
- NADH = max(sum_NAD - NAD, 0)
- UDG = max(sum_UXP - UTP - UDP, 0)
- energy_charge = (ATP + ADP / 2) / sum_AXP
- fit_conc = sqrt(((1 - DHAP * volume * NA / 3496987)^2 + (1 - F16bP * volume * NA / 13800392)^2 + (1 - F6P * volume * NA / 708930)^2 + (1 - G6P * volume * NA / 2326001)^2 + (1 - GAP * volume * NA / 951170)^2 + (1 - GLC * volume * NA / 18909525)^2 + (1 - PEP * volume * NA / 1836769)^2 + (1 - PYR * volume * NA / 6348755)^2 + (1 - sum_PXG * volume * NA / 1618640)^2) / 9)
- sum_PXG = P2G + P3G

Functions
- fd(S, P, V, K, Ki) = V * (S - P) / K / (1 + S / K + P / K + Ki * S / K * P / K)
- rmm2(S1, S2, P1, P2, V, KS1, KS2, KP1, KP2, Keq) = V * (S1 * S2 / (KS1 * KS2) - P1 * P2 / (KS1 * KS2 * Keq)) / ((1 + S1 / KS1 + P1 / KP1) * (1 + S2 / KS2 + P2 / KP2))
- rmm1(S, P, V, KS, KP, Keq) = V * (S / KS - P / (KS * Keq)) / (1 + S / KS + P / KP)
- rmm_ub(S, P1, P2, V, KS, KP1, KP2, KiP2, Keq) = V * (S / KS - P1 * P2 / (KS * Keq)) / (1 + S / KS + P1 / KP1 + P2 / KP2 + S * P2 / (KS * KiP2) + P1 * P2 / (KP1 * KP2))
- rma(S, P, k, Keq) = k * (S - P / Keq)
- hill(S, Vmax, KS, nH) = Vmax * (S / KS)^nH / (1 + (S / KS)^nH)
- rmm_bb(S1, S2, P1, P2, V, KS1, KiS1, KS2, KiS2, KP1, KiP1, KP2, KiP2, Keq) = V * (S1 * S2 / (KS1 * KiS2) - P1 * P2 / (KS1 * KiS2 * Keq)) / (1 + S2 / KiS2 + S1 * KS2 / (KiS2 * KS1) + P1 * KP2 / (KiP2 * KP1) + P2 / KiP2 + S1 * S2 / (KiS2 * KS1) + S2 * P1 * KP2 / (KiS2 * KiP2 * KP1) + S1 * P2 * KS2 / (KiS2 * KiP2 * KS1) + P1 * P2 / (KP1 * KiP2) + S1 * S2 * P1 / (KiS2 * KiP1 * KS1) + S1 * P1 * P2 / (KiS1 * KiP2 * KP1))
- ima(S, k) = k * S
- pfk_keq(F6P, ATP, F16bP, ADP, AMP, F26bP, Vmax, gR, Kf6p, Katp, L0, Ciatp, Kiatp, Camp, Kamp, Cf26, Kf26, Cf16, Kf16, Catp, Kadp, Keq) = Vmax * gR * F6P / Kf6p * ATP / Katp * (1 - F16bP * ADP / (F6P * ATP) / Keq) * (1 + F6P / Kf6p + ATP / Katp + gR * F6P / Kf6p * ATP / Katp + F16bP / Kf16 + ADP / Kadp + gR * F16bP / Kf16 * ADP / Kadp) / ((1 + F6P / Kf6p + ATP / Katp + gR * F6P / Kf6p * ATP / Katp + F16bP / Kf16 + ADP / Kadp + gR * F16bP / Kf16 * ADP / Kadp)^2 + L0 * ((1 + Ciatp * ATP / Kiatp) / (1 + ATP / Kiatp))^2 * ((1 + Camp * AMP / Kamp) / (1 + AMP / Kamp))^2 * ((1 + Cf26 * F26bP / Kf26 + Cf16 * F16bP / Kf16) / (1 + F26bP / Kf26 + F16bP / Kf16))^2 * (1 + Catp * ATP / Katp)^2)
- max(a, b) = (a + b + abs(a - b)) / 2
- imm1_np(S, V, KS) = V * S / KS / (1 + S / KS)
- rmm2_3i(S1, S2, P1, P2, i1, i2, i3, V, KS1, KS2, KP1, KP2, Ki1, Ki2, Ki3, Keq) = V / (KS1 * KS2) * (S1 * S2 - P1 * P2 / Keq) / ((1 + i1 / Ki1 + i2 / Ki2 + i3 / Ki3) * (1 + S1 / KS1 + P1 / KP1) * (1 + S2 / KS2 + P2 / KP2))
- min(a, b) = (a + b - abs(a - b)) / 2
- imm2_np(S1, S2, V, KS1, KS2) = V * S1 * S2 / (KS1 * KS2) / ((1 + S1 / KS1) * (1 + S2 / KS2))
- ugp_fun(UTP, G1P, UDG, Vmax, Kutp, Kiutp, Kg1p, Kiudg) = Vmax * UTP * G1P / (Kutp * Kg1p) / (Kiutp / Kutp + UTP / Kutp + G1P / Kg1p + UTP * G1P / (Kutp * Kg1p) + Kiutp / Kutp * UDG / Kiudg + G1P * UDG / (Kg1p * Kiudg))
- hxk_t6p(S1, S2, P1, P2, I, V, KS1, KS2, KP1, KP2, KI, Keq) = V * (S1 * S2 / (KS1 * KS2) - P1 * P2 / (KS1 * KS2 * Keq)) / ((1 + S1 / KS1 + P1 / KP1 + I / KI) * (1 + S2 / KS2 + P2 / KP2))
- pgk_fun(S1, S2, P1, P2, V, KS1, KS2, KP1, KP2, Keq, nS2) = V * (S2 / KS2)^(nS2 - 1) * (S1 * S2 / (KS1 * KS2) - P1 * P2 / (KS1 * KS2 * Keq)) / ((1 + S1 / KS1 + P1 / KP1) * (1 + (S2 / KS2)^nS2 + P2 / KP2))
- pyk_fun(PEP, ADP, PYR, ATP, F16bP, Vmax, Kpep, Kadp, Kpyr, Katp, Keq, Kiatp, Kf16p, L0) = Vmax * (PEP * ADP - PYR * ATP / Keq) / (Kpep * Kadp) / ((1 + PEP / Kpep + PYR / Kpyr + L0 * (ATP / Kiatp + 1) / (F16bP / Kf16p + 1)) * (1 + ADP / Kadp + ATP / Katp))
- tpi_fun(S, P, V, KS, KP, KiP, Keq) = V / KS * (S - P / Keq) / (1 + S / KS + P / KP * (1 + (P / KiP)^4))

Parameters
Keq_ADH = 14492.8; Keq_ENO = 6.7; Keq_HXK = 2000; Keq_PYK = 6500; Keq_TDH = 0.00533413; NA (Avogadro constant) = 6.02214e+20 per mmol; sum_AXP = 6.02 mM; sum_NAD = 1.59 mM; sum_UXP = 1.39785 mM; volume = 2e-14 litre

Initial assignments
- ADH1 = 493540 / volume / NA
- ADH5 = 12797 / volume / NA
- ACE = 671469373 / volume / NA
- CDC19 = 6167846 / volume / NA
- DHAP = 3496987 / volume / NA
- EtOH = 668127260 / volume / NA
- ENO1 = 2066714 / volume / NA
- ENO2 = 5945196 / volume / NA
- F16bP = 13800392 / volume / NA
- F6P = 708930 / volume / NA
- FBA1 = 4030000 / volume / NA
- G6P = 2326001 / volume / NA
- GAP = 951170 / volume / NA
- GLC = 18909525 / volume / NA
- GPM1 = 2198082 / volume / NA
- GLK1 = 135760 / volume / NA
- G3P = 825042 / volume / NA
- GPD1 = 20581 / volume / NA
- GPD2 = 2389 / volume / NA
- G1P = 1623715 / volume / NA
- HXK1 = 50528 / volume / NA
- HXK2 = 184673 / volume / NA
- HOR2 = 16481 / volume / NA
- PEP = 1836769 / volume / NA
- PYR = 6348755 / volume / NA
- PDC1 = 3215253 / volume / NA
- PDC5 = 37201 / volume / NA
- PDC6 = 19695 / volume / NA
- PFK1 = 140873 / volume / NA
- PFK2 = 117542 / volume / NA
- PGI1 = 416403 / volume / NA
- PGK1 = 775823 / volume / NA
- PYK2 = 18277 / volume / NA
- PGM1 = 9823 / volume / NA
- PGM2 = 3790 / volume / NA
- RHR2 = 154108 / volume / NA
- TRH = 46334 / volume / NA
- TDH1 = 1056478 / volume / NA
- TDH3 = 12659757 / volume / NA
- TPI1 = 886332 / volume / NA
- TPS1 = 10215 / volume / NA
- TPS2 = 8009 / volume / NA
- UGP1 = 18675 / volume / NA

This is Smallbone2013 - Glycolysis in S.cerevisiae - Iteration 17 (BioModels MODEL1303260017).

Organism: Saccharomyces cerevisiae

Smallbone2013 - Glycolysis in S.cerevisiae - Iteration 17
This model is described in the article:
A model of yeast glycolysis based on a consistent kinetic characterization of all its enzymes
Kieran Smallbone, Hanan L. Messiha, Kathleen M. Carroll, Catherine L. Winder, Naglis Malys, Warwick B. Dunn, Ettore Murabito, Neil Swainston, Joseph O. Dada, Farid Khan, Pınar Pir, Evangelos Simeonidis, Irena Spasić, Jill Wishart, Dieter Weichart, Neil W. Hayes, Daniel Jameson, David S. Broomhead, Stephen G. Oliver, Simon J. Gaskell, John E.G. McCarthy, Norman W. Paton, Hans V. Westerhoff, Douglas B. Kell, Pedro Mendes
FEBS Letters (in press)
Abstract:
We present an experimental and computational pipeline for the generation of kinetic models of metabolism, and demonstrate its application to glycolysis in Saccharomyces cerevisiae. Starting from an approximate mathematical model, we employ a “cycle of knowledge” strategy, identifying the steps with most control over flux. Kinetic parameters of the individual isoenzymes within these steps are measured experimentally under a standardised set of conditions. Experimental strategies are applied to establish a set of in vivo concentrations for isoenzymes and metabolites. The data are integrated into a mathematical model that is used to predict a new set of metabolite concentrations and reevaluate the control properties of the system. This bottom-up modelling study reveals that control over the metabolic network most directly involved in yeast glycolysis is more widely distributed than previously thought.